RPL13A: pathway-derived functional interactions
Reactome functional interaction network. Organism: Homo sapiens.

- RPL13A acts on [catalysis, same complex, shared input] EEF1A1, EIF2S1, EIF2S2, EIF2S3.
- RPL13A acts on and is acted on by [catalysis, same complex, shared input] FAU, RPL10, RPL10A, RPL11, RPL12, RPL13, RPL14, RPL15, RPL17, RPL18, RPL18A, RPL19, RPL21, RPL22, RPL23, RPL23A, RPL24, RPL26, RPL27, RPL27A, RPL28, RPL29, RPL3, RPL30, RPL31, RPL32, RPL34, RPL35, RPL35A, RPL36, RPL36A, RPL37, RPL37A, RPL38, RPL39, RPL4, RPL41, RPL5, RPL6, RPL7, RPL7A, RPL8, RPL9, RPLP0, RPLP1, RPLP2, RPS10, RPS11, RPS12, RPS13, RPS14, RPS15, RPS15A, RPS16, RPS17, RPS18, RPS19, RPS2, RPS20, RPS21, RPS23, RPS24, RPS25, RPS26, RPS27, RPS27A, RPS28, RPS29, RPS3, RPS3A, RPS4X, RPS4Y1, RPS5, RPS6, RPS7, RPS8, RPS9, RPSA, UBA52.
- RPL13A is acted on by [activation] DNAJC3, GRSF1.
- RPL13A is acted on by [catalysis, same complex, shared input] SECISBP2.
- RPL13A is acted on by [catalysis] SEC11A, SEC11C, SPCS1, SPCS2, SPCS3.
- RPL13A is acted on by [expression control] CEBPB, FOSL2, FOXA1.
- RPL13A is functionally linked, without direction, to [same complex, shared input] CASC3, DDOST, EEFSEC, EIF1AX, EIF3A, EIF3B, EIF3C, EIF3D, EIF3E, EIF3F, EIF3G, EIF3H, EIF3I, EIF3J, EIF3K, EIF3L, EIF3M, EIF4A1, EIF4A2, EIF4A3, EIF4B, EIF4E, EIF4G1, EIF4H, EIF5B, ETF1, GSPT1, GSPT2, IMPACT, MAGOH, MAGOHB, NCBP1, NCBP2, PABPC1, PPP2CA, PPP2R1A, PPP2R2A, RBM8A, RNPS1, RPN1, RPN2, SEC61B, SEC61G, SMG1, SMG5, SMG6, SMG7, SMG8, SMG9, SRP14, SRP19, SRP54, SRP68, SRP72, SRP9, SRPRA, SRPRB, SSR1, SSR2, SSR3, SSR4, TRAM1, UPF1, UPF2, UPF3A, UPF3B.
- RPL13A is functionally linked, without direction, to [same complex] EIF2AK4, GCN1.
- RPL13A is functionally linked, without direction, to [shared input] DCP1A, EEF2, PNRC2.